bensulide
Homo sapiens, Comparative Toxicogenomics Database, MeSH C001847

Bensulide metabolite results in decreased activity of protein:
- ACHE (PMID 33720374)

Bensulide results in decreased activity of protein:
- ACHE (PMID 30625376)

Bensulide results in increased activity of protein:
- NR1I2 (PMID 20143881)

Bensulide metabolite affects the activity of protein:
- TP53 (PMID 35435491)

Effects on cell and tissue processes:
- bensulide results in decreased cell population proliferation, in Spleen, Lymphocytes, Cell Line (PMID 19591892)
- bensulide results in decreased cell population proliferation, in Hep G2 Cells (PMID 19591892)
- bensulide results in increased positive regulation of cell death, in Trophoblasts, Cells, Cultured (PMID 40434365)
